MNXR173242: Inosine ribohydrolase

Reaction: inosine + H2O = beta-D-ribofuranose + hypoxanthine
Mass and charge balanced.
Compounds:
- inosine (MNXM1103335; chebi:17596), C10H12N4O5, charge 0, SMILES OC[C@H]1O[C@@H](N2C=NC3=C2N=CN=C3O)[C@H](O)[C@@H]1O
- H2O (WATER; mnx:WATER), H2O, charge 0, SMILES [H]O[H]
- beta-D-ribofuranose (MNXM3548; chebi:47002), C5H10O5, charge 0, SMILES OC[C@H]1O[C@@H](O)[C@H](O)[C@@H]1O
- hypoxanthine (MNXM732487; chebi:17368), C5H4N4O, charge 0, SMILES O=C1NC=NC2=C1NC=N2
EC numbers: 3.2.2.1 (purine nucleosidase); 3.2.2.2 (inosine nucleosidase)

The same reaction in each source database:
- ModelSEED rxn15248 (Inosine ribohydrolase; Inosinase; R01770; inosine nucleosidase; inosine ribohydrolase; inosine-guanosine nucleosidase): H2O + Inosine = HYXN + beta-D-Ribofuranose
- ModelSEED rxn37599 (Inosinase; INOSINE-NUCLEOSIDASE-RXN.e.plantexp.CPD0-1108; Inosine ribohydrolase; inosine nucleosidase; inosine ribohydrolase; inosine-guanosine nucleosidase): H2O + Inosine = HYXN + beta-D-Ribofuranose
- ModelSEED rxn37600 (Inosinase; INOSINE-NUCLEOSIDASE-RXN.w.plantexp.CPD0-1108; Inosine ribohydrolase; inosine nucleosidase; inosine ribohydrolase; inosine-guanosine nucleosidase): H2O + Inosine = HYXN + beta-D-Ribofuranose
